papla-GEM: Biosynthesis of antibiotics (part 2 of 2)
Organism: Papiliotrema laurentii
265 reactions and 178 genes.

reaction | equation | compartment | EC | gene rule | PMID
acetylglutamate kinase | ATP + N-acetyl-L-glutamate → ADP + N-acetyl-L-gamma-glutamyl phosphate | mitochondrion | 1.2.1.38, 2.7.2.8 | PAPLA_05810 | -
N-acetyl-g-glutamyl-phosphate reductase | H+ + N-acetyl-L-gamma-glutamyl phosphate + NADPH → 2-acetamido-5-oxopentanoate + NADP(+) + phosphate | mitochondrion | 1.2.1.38, 2.7.2.8 | PAPLA_05810 | -
aldehyde dehydrogenase (acetylaldehyde, NADP) | acetaldehyde + H2O + NADP(+) → acetate + 2 H+ + NADPH | mitochondrion | 1.2.1.5 | PAPLA_00036 or PAPLA_01760 or PAPLA_02435 or PAPLA_03515 or PAPLA_04152 or PAPLA_04722 or PAPLA_05667 | -
acetyl-CoA synthetase | acetate + ATP + CoA → acetyl-CoA + AMP + diphosphate | mitochondrion | 6.2.1.1 | PAPLA_05332 | -
acetyl-CoA C-acetyltransferase | 2 acetyl-CoA → acetoacetyl-CoA + CoA | mitochondrion | 2.3.1.9 | PAPLA_00899 or PAPLA_01492 or PAPLA_01644 | -
hydroxymethylglutaryl CoA synthase | acetoacetyl-CoA + acetyl-CoA + H2O → 3-hydroxy-3-methylglutaryl-CoA + CoA + H+ | mitochondrion | 2.3.3.10 | PAPLA_04117 | -
citrate synthase | acetyl-CoA + H2O + oxaloacetate → citrate + CoA + H+ | mitochondrion | 2.3.3.1 | PAPLA_04605 | -
citrate to cis-aconitate(3-) | citrate ⇌ cis-aconitate + H2O | mitochondrion | 4.2.1.3 | PAPLA_03150 or PAPLA_05623 | -
cis-aconitate(3-) to isocitrate | cis-aconitate + H2O ⇌ isocitrate | mitochondrion | 4.2.1.3 | PAPLA_03150 or PAPLA_05623 | -
isocitrate dehydrogenase (NAD+) | isocitrate + NAD → 2-oxoglutarate + CO2 + NADH | mitochondrion | 1.1.1.41 | PAPLA_01285 or PAPLA_01506 or PAPLA_03179 | -
oxoglutarate dehydrogenase (lipoamide) | 2-oxoglutarate + H+ + lipoamide → CO2 + S(8)-succinyldihydrolipoamide | mitochondrion | 1.2.4.2, 1.8.1.4, 2.3.1.61 | (PAPLA_03685 and PAPLA_02484 and PAPLA_01932) or PAPLA_03721 | -
oxoglutarate dehydrogenase (dihydrolipoamide S-succinyltransferase) | CoA + S(8)-succinyldihydrolipoamide → dihydrolipoamide + succinyl-CoA | mitochondrion | 1.2.4.2, 1.8.1.4, 2.3.1.61 | (PAPLA_03685 and PAPLA_02484 and PAPLA_01932) or PAPLA_03721 | -
glycine-cleavage complex (lipoamide) | dihydrolipoamide + NAD → H+ + lipoamide + NADH | mitochondrion | 1.2.4.2, 1.4.4.2, 1.8.1.4, 2.1.2.10, 2.3.1.61 | (PAPLA_03685 and PAPLA_02484 and PAPLA_01932) or PAPLA_03721 or (PAPLA_03685 and PAPLA_02484 and PAPLA_01932) or PAPLA_03721 or PAPLA_01932 or PAPLA_03721 | -
succinate-CoA ligase (ADP-forming) | ADP + phosphate + succinyl-CoA → ATP + CoA + succinate | mitochondrion | 6.2.1.5 | PAPLA_05311 and PAPLA_00410 | -
succinate dehydrogenase (ubiquinone-6) | succinate + ubiquinone-6 ⇌ fumarate + ubiquinol-6 | mitochondrion | 1.3.5.1 | PAPLA_03645 and PAPLA_01100 and PAPLA_04500 and PAPLA_04984 | -
fumarase | fumarate + H2O ⇌ (S)-malate | mitochondrion | 4.2.1.2 | PAPLA_00459 | -
malate dehydrogenase | (S)-malate + NAD ⇌ H+ + NADH + oxaloacetate | mitochondrion | 1.1.1.37 | PAPLA_04948 or PAPLA_04982 | -
2-methylcitrate synthase | H2O + oxaloacetate + propionyl-CoA → 2-methylcitrate + CoA + H+ | mitochondrion | 2.3.3.1 | PAPLA_04605 | -
valine transaminase, mitochondiral | 2-oxoglutarate + L-valine ⇌ 3-methyl-2-oxobutanoate + L-glutamate | mitochondrion | 2.6.1.42 | PAPLA_03250 | -
ornithine transacetylase | L-glutamate + N(2)-acetyl-L-ornithine → N-acetyl-L-glutamate + ornithine | mitochondrion | 2.3.1.1, 2.3.1.35 | PAPLA_03121 | -
homocitrate synthase | 2-oxoglutarate + acetyl-CoA + H2O → CoA + H+ + homocitrate | mitochondrion | 2.3.3.14 | PAPLA_02473 | -
2-methylcitrate dehydratase | homocitrate ⇌ but-1-ene-1,2,4-tricarboxylic acid + H2O | mitochondrion | 4.2.1.36 | PAPLA_02182 | -
homoacontinate hydratase | but-1-ene-1,2,4-tricarboxylic acid + H2O ⇌ homoisocitrate | mitochondrion | 4.2.1.36 | PAPLA_02182 or PAPLA_03150 or PAPLA_05623 | -
homoisocitrate dehydrogenase | homoisocitrate + NAD → 2-oxoadipic acid + CO2 + H+ + NADH | mitochondrion | 1.1.1.87 | PAPLA_01506 or PAPLA_03179 | -
isocitrate dehydrogenase | isocitrate + NADP(+) → 2-oxoglutarate + CO2 + NADPH | mitochondrion | 1.1.1.42 | PAPLA_03860 | -
aldehyde dehydrogenase (indole-3-acetaldehyde, NADP) | H2O + indol-3-ylacetaldehyde + NADP(+) → 2 H+ + indole-3-acetate + NADPH | mitochondrion | 1.2.1.5 | PAPLA_00036 or PAPLA_01760 or PAPLA_02435 or PAPLA_03515 or PAPLA_04152 or PAPLA_04722 or PAPLA_05667 | -
6-phosphogluconolactonase | 6-O-phosphono-D-glucono-1,5-lactone + H2O → 6-phospho-D-gluconate + H+ | cytoplasm | 3.1.1.31 | PAPLA_00199 or PAPLA_03078 | -
acetyl-CoA C-acyltransferase (palmitoyl-CoA) | 3-oxooctadecanoyl-CoA + CoA → acetyl-CoA + palmitoyl-CoA | peroxisome | 2.3.1.16 | PAPLA_00899 or PAPLA_01492 or PAPLA_01644 | -
acetyl-CoA C-acyltransferase (tetracosanoyl-CoA) | 3-oxohexacosanoyl-CoA + CoA → acetyl-CoA + tetracosanoyl-CoA | peroxisome | 2.3.1.16 | PAPLA_00899 or PAPLA_01492 or PAPLA_01644 | -
acetyl-CoA C-acyltransferase (myristoyl-CoA) | 3-oxopalmitoyl-CoA + CoA → acetyl-CoA + myristoyl-CoA | peroxisome | 2.3.1.16 | PAPLA_00899 or PAPLA_01492 or PAPLA_01644 | -
acetyl-CoA C-acyltransferase (lauroyl-CoA) | 3-oxotetradecanoyl-CoA + CoA → acetyl-CoA + lauroyl-CoA | peroxisome | 2.3.1.16 | PAPLA_00899 or PAPLA_01492 or PAPLA_01644 | -
acetyl-CoA C-acyltransferase (octanoyl-CoA) | 3-oxodecanoyl-CoA + CoA → acetyl-CoA + octanoyl-CoA | peroxisome | 2.3.1.16 | PAPLA_00899 or PAPLA_01492 or PAPLA_01644 | -
acetyl-CoA C-acyltransferase (decanoyl-CoA) | 3-oxolauroyl-CoA + CoA → acetyl-CoA + decanoyl-CoA | peroxisome | 2.3.1.16 | PAPLA_00899 or PAPLA_01492 or PAPLA_01644 | -
acetyl-CoA synthetase nuclear | acetate + ATP + CoA → acetyl-CoA + AMP + diphosphate | nucleus | 6.2.1.1 | PAPLA_05332 | -
homocitrate synthase | 2-oxoglutarate + acetyl-CoA + H2O → CoA + H+ + homocitrate | nucleus | 2.3.3.14 | PAPLA_02473 | -
adenosine monophosphate deaminase | AMP + H+ + H2O → ammonium + IMP | cytoplasm | 3.5.4.6 | PAPLA_02769 | -
adenylate kinase | AMP + ATP → 2 ADP | cytoplasm | 2.7.4.3 | PAPLA_01917 or PAPLA_02396 or PAPLA_02489 | -
adenylate kinase | AMP + ATP → 2 ADP | mitochondrion | 2.7.4.10 | PAPLA_02396 or PAPLA_02489 | -
adenylate kinase (GTP) | AMP + GTP ⇌ ADP + GDP | mitochondrion | 2.7.4.10 | PAPLA_02396 or PAPLA_02489 | -
adenylosuccinate lyase | adenylo-succinate ⇌ AMP + fumarate | cytoplasm | 4.3.2.2 | PAPLA_04947 | -
argininosuccinate lyase | (N(omega)-L-arginino)succinic acid ⇌ fumarate + L-arginine | cytoplasm | 4.3.2.1 | PAPLA_01011 | -
fumarase, cytoplasmic | fumarate + H2O ⇌ (S)-malate | cytoplasm | 4.2.1.2 | PAPLA_00459 | -
arginase | H2O + L-arginine → ornithine + urea | cytoplasm | 3.5.3.1 | PAPLA_00420 | -
ornithine carbamoyltransferase | carbamoyl phosphate + ornithine → H+ + L-citrulline + phosphate | cytoplasm | 2.1.3.3 | PAPLA_01021 | -
argininosuccinate synthase | ATP + L-aspartate + L-citrulline ⇌ (N(omega)-L-arginino)succinic acid + AMP + diphosphate + H+ | cytoplasm | 6.3.4.5 | PAPLA_02542 | -
ornithine decarboxylase | H+ + ornithine → CO2 + putrescine | cytoplasm | 4.1.1.17 | PAPLA_03730 | -
mitochondrial alcohol dehydrogenase | acetaldehyde + H+ + NADH → ethanol + NAD | mitochondrion | 1.1.1.1 | PAPLA_02635 | -
aldehyde dehydrogenase (2-methylbutanol, NAD) | 2-methylbutanal + H+ + NADH → 2-methylbutanol + NAD | mitochondrion | 1.1.1.1 | PAPLA_02635 | -
aldehyde dehydrogenase (2-phenylethanol, NAD) | H+ + NADH + phenylacetaldehyde → 2-phenylethanol + NAD | cytoplasm | 1.1.1.-, 1.1.1.1, 1.1.1.284 | PAPLA_02635 or PAPLA_04110 | -
aldehyde dehydrogenase (2-phenylethanol, NAD) | H+ + NADH + phenylacetaldehyde → 2-phenylethanol + NAD | mitochondrion | 1.1.1.1 | PAPLA_02635 | -
aldehyde dehydrogenase (2-phenylethanol, NADP) | H+ + NADPH + phenylacetaldehyde → 2-phenylethanol + NADP(+) | cytoplasm | 1.1.1.2 | PAPLA_00744 or PAPLA_01225 or PAPLA_02850 or PAPLA_03428 | -
aldehyde dehydrogenase (acetylaldehyde, NAD) | acetaldehyde + H2O + NAD → acetate + 2 H+ + NADH | mitochondrion | 1.2.1.5 | PAPLA_00036 or PAPLA_01760 or PAPLA_02435 or PAPLA_03515 or PAPLA_04152 or PAPLA_04722 or PAPLA_05667 | -
aldehyde dehydrogenase (indole-3-acetaldehyde, NAD) | H2O + indol-3-ylacetaldehyde + NAD → 2 H+ + indole-3-acetate + NADH | mitochondrion | 1.2.1.5 | PAPLA_00036 or PAPLA_01760 or PAPLA_02435 or PAPLA_03515 or PAPLA_04152 or PAPLA_04722 or PAPLA_05667 | -
aldehyde dehydrogenase (isoamyl alcohol, NAD) | 3-methylbutanal + H+ + NADH → isoamylol + NAD | mitochondrion | 1.1.1.1 | PAPLA_02635 | -
aldehyde dehydrogenase (isobutyl alcohol, NAD) | H+ + isobutyraldehyde + NADH → isobutanol + NAD | mitochondrion | 1.1.1.1 | PAPLA_02635 | -
aldehyde dehydrogenase (tryptophol, NAD) | H+ + indol-3-ylacetaldehyde + NADH → NAD + tryptophol | mitochondrion | 1.1.1.1 | PAPLA_02635 | -
Aminobutyraldehyde dehydrogenase | 4-aminobutanal + H2O + NAD → gamma-aminobutyrate + 2 H+ + NADH | mitochondrion | 1.2.1.5 | PAPLA_00036 or PAPLA_01760 or PAPLA_02435 or PAPLA_03515 or PAPLA_04152 or PAPLA_04722 or PAPLA_05667 | -
C-s24 sterol reductase | ergosta-5,7,22,24(28)-tetraen-3beta-ol + H+ + NADPH → ergosterol + NADP(+) | endoplasmic reticulum | 1.3.1.71 | PAPLA_00543 | -
catalase | 2 hydrogen peroxide → 2 H2O + oxygen | cytoplasm | 1.11.1.6 | PAPLA_01929 or PAPLA_03509 | -
catalase | 2 hydrogen peroxide → 2 H2O + oxygen | peroxisome | 1.11.1.6 | PAPLA_01929 or PAPLA_03509 or PAPLA_04772 | -
citrate to cis-aconitate(3-), cytoplasmic | citrate ⇌ cis-aconitate + H2O | cytoplasm | 4.2.1.3 | PAPLA_03150 or PAPLA_05623 | -
cis-aconitate(3-) to isocitrate | cis-aconitate + H2O ⇌ isocitrate | cytoplasm | 4.2.1.3 | PAPLA_03150 or PAPLA_05623 | -
cysteine synthase | hydrogen sulfide + O-acetyl-L-serine → acetate + H+ + L-cysteine | cytoplasm | 2.5.1.47, 2.5.1.49 | PAPLA_05226 | -
formaldehyde dehydrogenase | formaldehyde + glutathione + NAD → H+ + NADH + S-formylglutathione | cytoplasm | 1.1.1.-, 1.1.1.1, 1.1.1.284 | PAPLA_04110 | -
glycine hydroxymethyltransferase | L-serine + THF ⇌ 5,10-methylenetetrahydrofolate + H2O + L-glycine | mitochondrion | 2.1.2.1 | PAPLA_01106 | -
hexokinase (D-fructose:ATP) | ATP + D-fructose → ADP + D-fructose 6-phosphate + H+ | cytoplasm | 2.7.1.1 | PAPLA_01860 or PAPLA_03777 | -
hexokinase (D-glucose:ATP) | ATP + D-glucose → ADP + D-glucose 6-phosphate + H+ | cytoplasm | 2.7.1.1, 2.7.1.2 | PAPLA_01860 or PAPLA_03777 | -
myo-inositol-1-phosphate synthase | D-glucose 6-phosphate → 1D-myo-inositol 1-phosphate | cytoplasm | 5.5.1.4 | PAPLA_00616 | -
phosphoglucomutase | D-glucose 6-phosphate ⇌ D-glucose 1-phosphate | cytoplasm | 5.4.2.2 | - | -
UTP-glucose-1-phosphate uridylyltransferase | D-glucose 1-phosphate + H+ + UTP ⇌ diphosphate + UDP-D-glucose | cytoplasm | 2.7.7.9 | - | -
UDPglucose 4-epimerase | UDP-D-glucose ⇌ UDP-D-galactose | cytoplasm | 5.1.3.2, 5.1.3.3 | PAPLA_04096 or PAPLA_05330 | -
hexokinase (D-mannose:ATP) | ATP + D-mannose → ADP + D-mannose 6-phosphate + H+ | cytoplasm | 2.7.1.1 | PAPLA_01860 or PAPLA_03777 | -
phosphomannomutase | D-mannose 1-phosphate ⇌ D-mannose 6-phosphate | cytoplasm | 5.4.2.8 | PAPLA_00856 | -
isocitrate dehydrogenase (NADP+), peroxisomal | isocitrate + NADP(+) → 2-oxoglutarate + CO2 + NADPH | peroxisome | 1.1.1.42 | PAPLA_03860 | -
aspartate transaminase | 2-oxoglutarate + L-aspartate ⇌ L-glutamate + oxaloacetate | peroxisome | 2.6.1.1 | PAPLA_05474 or PAPLA_05606 | -
tyrosine transaminase | 3-(4-hydroxyphenyl)pyruvate + L-glutamate → 2-oxoglutarate + L-tyrosine | peroxisome | 2.6.1.1 | PAPLA_05474 or PAPLA_05606 | -
L-erythro-4-hydroxyglutamate:2-oxoglutarate aminotransferase | 2-oxoglutarate + erythro-4-hydroxy-L-glutamic acid → 4-hydroxy-2-oxoglutarate + L-glutamate | peroxisome | 2.6.1.1 | PAPLA_05474 or PAPLA_05606 | -
malate dehydrogenase, peroxisomal | (S)-malate + NAD ⇌ H+ + NADH + oxaloacetate | peroxisome | 1.1.1.37 | PAPLA_04948 or PAPLA_04982 | -
itaconate-CoA ligase (ADP-forming) | ATP + CoA + itaconate ⇌ ADP + itaconyl-CoA + phosphate | mitochondrion | 6.2.1.5 | PAPLA_05311 and PAPLA_00410 | -
L-hydroxyproline reductase (NADP) | 1-pyrroline-3-hydroxy-5-carboxylic acid + 2 H+ + NADPH → L-proline + NADP(+) | cytoplasm | 1.5.1.2 | PAPLA_05909 | -
L-threonine deaminase | L-threonine → 2-oxobutanoate + ammonium | cytoplasm | 4.3.1.17, 4.3.1.19 | PAPLA_00968 | -
L-threonine deaminase | L-threonine → 2-oxobutanoate + ammonium | mitochondrion | 4.3.1.19 | PAPLA_02126 | -
2-aceto-2-hydroxybutanoate synthase | 2-oxobutanoate + H+ + pyruvate → (S)-2-acetyl-2-hydroxybutanoate + CO2 | mitochondrion | 2.2.1.6 | PAPLA_03446 | -
ketol-acid reductoisomerase (2-aceto-2-hydroxybutanoate) | (S)-2-acetyl-2-hydroxybutanoate + H+ + NADPH → (2R,3R)-2,3-dihydroxy-3-methylpentanoate + NADP(+) | mitochondrion | 1.1.1.86 | PAPLA_05800 | -
dihydroxy-acid dehydratase (2,3-dihydroxy-3-methylpentanoate) | (2R,3R)-2,3-dihydroxy-3-methylpentanoate → (S)-3-methyl-2-oxopentanoate + H2O | mitochondrion | 4.2.1.9 | PAPLA_01836 | -
lanosterol synthase | (S)-2,3-epoxysqualene → lanosterol | cytoplasm | 5.4.99.7 | PAPLA_02991 or PAPLA_02993 | -
cytochrome P450 lanosterol 14-alpha-demethylase (NADP) | 2 H+ + lanosterol + 3 NADPH + 3 oxygen → 4,4-dimethyl-5alpha-cholesta-8,14,24-trien-3beta-ol + formate + 4 H2O + 3 NADP(+) | cytoplasm | 1.14.13.70, 1.6.2.4 | PAPLA_04643 and PAPLA_02502 | -
C-14 sterol reductase | 4,4-dimethyl-5alpha-cholesta-8,14,24-trien-3beta-ol + H+ + NADPH → 14-demethyllanosterol + NADP(+) | cytoplasm | 1.3.1.70 | PAPLA_04602 | -
C-4 sterol methyl oxidase (4,4-dimethylzymosterol) | 14-demethyllanosterol + 3 H+ + 3 NADPH + 3 oxygen → 4beta-methylzymosterol-4alpha-carboxylic acid + 4 H2O + 3 NADP(+) | cytoplasm | 1.14.13.72 | PAPLA_03797 | -
C-3 sterol dehydrogenase (4-methylzymosterol) | 4beta-methylzymosterol-4alpha-carboxylic acid + NAD → 3-dehydro-4-methylzymosterol + CO2 + H+ + NADH | cytoplasm | 1.1.1.170 | PAPLA_01122 | -
C-3 sterol keto reductase (4-methylzymosterol) | 3-dehydro-4-methylzymosterol + H+ + NADPH → 4alpha-methylzymosterol + NADP(+) | cytoplasm | 1.1.1.270 | PAPLA_04309 | -
C-4 methyl sterol oxidase | 4alpha-methylzymosterol + H+ + NADPH + oxygen → H2O + NADP(+) + zymosterol intermediate 1a | cytoplasm | 1.14.13.72 | PAPLA_03797 | -
C-4 methyl sterol oxidase | H+ + NADPH + oxygen + zymosterol intermediate 1a → 2 H2O + NADP(+) + zymosterol intermediate 1b | cytoplasm | 1.14.13.72 | PAPLA_03797 | -
C-4 methyl sterol oxidase | H+ + NADPH + oxygen + zymosterol intermediate 1b → H2O + NADP(+) + zymosterol intermediate 1c | cytoplasm | 1.14.13.72 | PAPLA_03797 | -
phosphoacetylglucosamine mutase | N-acetyl-D-glucosamine 6-phosphate ⇌ N-acetyl-alpha-D-glucosamine 1-phosphate | cytoplasm | 5.4.2.3 | PAPLA_05097 | -
UDP-N-acetylglucosamine diphosphorylase | H+ + N-acetyl-alpha-D-glucosamine 1-phosphate + UTP ⇌ diphosphate + UDP-N-acetyl-alpha-D-glucosamine | cytoplasm | 2.7.7.23 | PAPLA_05912 | -
phosphoribosyl amino imidazolesuccinocarbozamide synthetase | ATP + L-aspartate + phosphoribosyl-carboxy-aminoimidazole → 5'-phosphoribosyl-4-(N-succinocarboxamide)-5-aminoimidazole + ADP + H+ + phosphate | cytoplasm | 6.3.2.6 | PAPLA_04574 | -
adenylosuccinate lyase (AICAR) | 5'-phosphoribosyl-4-(N-succinocarboxamide)-5-aminoimidazole → AICAR + fumarate | cytoplasm | 4.3.2.2 | PAPLA_04947 | -
pyrroline-5-carboxylate reductase | 1-pyrroline-5-carboxylate + 2 H+ + NADPH → L-proline + NADP(+) | cytoplasm | 1.5.1.2 | PAPLA_05909 | -
pyruvate dehydrogenase | CoA + NAD + pyruvate → acetyl-CoA + CO2 + NADH | mitochondrion | 1.2.4.1, 1.8.1.4, 2.3.1.12 | PAPLA_04542 or (PAPLA_04816 and PAPLA_02580 and PAPLA_02484 and PAPLA_00369 and PAPLA_00369) or PAPLA_02883 | -
squalene epoxidase (NAD) | H+ + NADH + oxygen + squalene → (S)-2,3-epoxysqualene + H2O + NAD | endoplasmic reticulum | 1.14.14.17 | PAPLA_02897 | -
squalene epoxidase (NADP) | H+ + NADPH + oxygen + squalene → (S)-2,3-epoxysqualene + H2O + NADP(+) | endoplasmic reticulum | 1.14.14.17 | PAPLA_02897 | -
sulfate adenylyltransferase | ATP + H+ + sulphate → 5'-adenylyl sulfate + diphosphate | cytoplasm | 2.7.7.4 | PAPLA_06271 | -
acetyl-CoA C-acyltransferase (acetyl-CoA) | CoA + acetoacetyl-CoA → 2 acetyl-CoA | peroxisome | 2.3.1.16 | PAPLA_00899 or PAPLA_01492 or PAPLA_01644 | -
acetyl-CoA C-acyltransferase (butanoyl-CoA) | CoA + 3-oxohexanoyl-CoA → acetyl-CoA + butanoyl-CoA | peroxisome | 2.3.1.16 | PAPLA_00899 or PAPLA_01492 or PAPLA_01644 | -
acetyl-CoA C-acyltransferase (hexanoyl-CoA) | CoA + 3-oxooctanoyl-CoA → acetyl-CoA + hexanoyl-CoA | peroxisome | 2.3.1.16 | PAPLA_00899 or PAPLA_01492 or PAPLA_01644 | -
acetyl-CoA C-acyltransferase (stearoyl-CoA) | CoA + 3-oxoicosanoyl-CoA → acetyl-CoA + stearoyl-CoA | peroxisome | 2.3.1.16 | PAPLA_00899 or PAPLA_01492 or PAPLA_01644 | -
acetyl-CoA C-acyltransferase (icosanoyl-CoA) | CoA + 3-oxodocosanoyl-CoA → acetyl-CoA + icosanoyl-CoA | peroxisome | 2.3.1.16 | PAPLA_00899 or PAPLA_01492 or PAPLA_01644 | -
acetyl-CoA C-acyltransferase (docosanoyl-CoA) | CoA + 3-oxotetracosanoyl-CoA → acetyl-CoA + docosanoyl-CoA | peroxisome | 2.3.1.16 | PAPLA_00899 or PAPLA_01492 or PAPLA_01644 | -
acetyl-CoA C-acyltransferase (cis-tetradec-7-enoyl-CoA) | CoA + 3-oxo-cis-hexadec-9-enoyl-CoA → acetyl-CoA + cis-tetradec-7-enoyl-CoA | peroxisome | 2.3.1.16 | PAPLA_00899 or PAPLA_01492 or PAPLA_01644 | -
acetyl-CoA C-acyltransferase (cis-dodec-5-enoyl-CoA) | CoA + 3-oxo-cis-tetradec-7-enoyl-CoA → acetyl-CoA + cis-dodec-5-enoyl-CoA | peroxisome | 2.3.1.16 | PAPLA_00899 or PAPLA_01492 or PAPLA_01644 | -
acetyl-CoA C-acyltransferase (cis-dec-3-enoyl-CoA) | CoA + 3-oxo-cis-dodec-5-enoyl-CoA → acetyl-CoA + cis-dec-3-enoyl-CoA | peroxisome | 2.3.1.16 | PAPLA_00899 or PAPLA_01492 or PAPLA_01644 | -
acetyl-CoA C-acyltransferase (cis-hexadec-7-enoyl-CoA) | CoA + 3-oxo-cis-octadec-9-enoyl-CoA → acetyl-CoA + cis-hexadec-7-enoyl-CoA | peroxisome | 2.3.1.16 | PAPLA_00899 or PAPLA_01492 or PAPLA_01644 | -
acetyl-CoA C-acyltransferase (cis-tetradec-5-enoyl-CoA) | CoA + 3-oxo-cis-hexadec-7-enoyl-CoA → acetyl-CoA + cis-tetradec-5-enoyl-CoA | peroxisome | 2.3.1.16 | PAPLA_00899 or PAPLA_01492 or PAPLA_01644 | -
acetyl-CoA C-acyltransferase (cis-dodec-3-enoyl-CoA) | CoA + 3-oxo-cis-tetradec-5-enoyl-CoA → acetyl-CoA + cis-dodec-3-enoyl-CoA | peroxisome | 2.3.1.16 | PAPLA_00899 or PAPLA_01492 or PAPLA_01644 | -
acetolactate synthase | H+ + 2 pyruvate → 2-acetyllactic acid + CO2 | mitochondrion | 2.2.1.6 | PAPLA_03446 | -
acetohydroxy acid isomeroreductase | 2-acetyllactic acid + H+ + NADPH → (R)-2,3-dihydroxy-3-methylbutanoate + NADP(+) | mitochondrion | 1.1.1.86 | PAPLA_05800 | -
dihydroxy-acid dehydratase (2,3-dihydroxy-3-methylbutanoate) | (R)-2,3-dihydroxy-3-methylbutanoate → 3-methyl-2-oxobutanoate + H2O | mitochondrion | 4.2.1.9 | PAPLA_01836 | -
aspartate kinase | ATP + L-aspartate → 4-phospho-L-aspartate + ADP | cytoplasm | 2.7.2.4 | - | -
aspartate-semialdehyde dehydrogenase | 4-phospho-L-aspartate + H+ + NADPH → L-aspartate 4-semialdehyde + NADP(+) + phosphate | cytoplasm | 1.2.1.11 | PAPLA_04388 | -
homoserine dehydrogenase (NADH) | H+ + L-aspartate 4-semialdehyde + NADH → L-homoserine + NAD | cytoplasm | 1.1.1.3 | PAPLA_01282 | -
homoserine dehydrogenase (NADP) | H+ + L-aspartate 4-semialdehyde + NADPH → L-homoserine + NADP(+) | cytoplasm | 1.1.1.3 | PAPLA_01282 | -
nucleoside diphosphate kinase | ATP + dADP → ADP + dATP | cytoplasm | 2.7.4.6 | PAPLA_01099 or PAPLA_04870 | -
nucleoside diphosphate kinase | ATP + dCDP → ADP + dCTP | cytoplasm | 2.7.4.6 | PAPLA_01099 or PAPLA_04870 | -
nucleoside diphosphate kinase | ATP + dGDP → ADP + dGTP | cytoplasm | 2.7.4.6 | PAPLA_01099 or PAPLA_04870 | -
nucleoside diphosphate kinase | ATP + dTDP → ADP + dTTP | cytoplasm | 2.7.4.6 | PAPLA_01099 or PAPLA_04870 | -
nucleoside diphosphate kinase | ATP + GDP → ADP + GTP | cytoplasm | 2.7.4.6 | PAPLA_01099 or PAPLA_04870 | -
nucleoside diphosphate kinase | ATP + IDP → ADP + ITP | cytoplasm | 2.7.4.6 | PAPLA_01099 or PAPLA_04870 | -
nucleoside diphosphate kinase | ATP + dIDP ⇌ ADP + dITP | cytoplasm | 2.7.4.6 | PAPLA_01099 or PAPLA_04870 | -
nucleoside diphosphate kinase | ATP + dUDP ⇌ ADP + dUTP | cytoplasm | 2.7.4.6 | PAPLA_01099 or PAPLA_04870 | -
nucleoside-diphosphate kinase (ATP:UDP) | ATP + UDP → ADP + UTP | cytoplasm | 2.7.4.6 | PAPLA_01099 or PAPLA_04870 | -
tetrahydrofolate aminomethyltransferase | 5,10-methenyl-THF + H2O → 5-formyltetrahydrofolic acid + H+ | mitochondrion | 1.4.4.2, 1.8.1.4, 2.1.2.10 | PAPLA_06127 and PAPLA_02484 and PAPLA_00539 | -